Curated chemical-gene interactions, Comparative Toxicogenomics Database
Organism: Danio rerio

Interactions in context:
- the compound inhibits the reaction [[6-fluorotestosterone co-treated with Norgestrel] binds to and results in increased activity of AR protein] (PMID 33049310)
- the compound binds to and results in increased activity of ESR2A protein (PMID 33049310)
- the compound binds to and results in increased activity of ESR2B protein (PMID 33049310)
- the compound binds to and results in increased activity of THRAA protein (PMID 33049310)

Compound: 7-dimethylamino-4-methylcoumarin (MeSH C092582)
